Grin1 (glutamate receptor, ionotropic, NMDA1 (zeta 1))
Mus musculus, TRRUST v2

Content: regulatory links found by sentence-based text mining and checked by hand

Activated targets (1):
- Cox4i1 (cytochrome c oxidase subunit 4I1): PMID 19144849
